Pathway figure: The signaling pathways regulating cell cycle and differentiation in tumor cells in response to shear stress
Paper: Tumor cell cycle arrest induced by shear stress: Roles of integrins and Smad. Shun-Fu Chang, et al. Proc Natl Acad Sci U S A. 2008 Mar 11;105(10):3927-3932. PMC2268796, Fig. 6
Automatic matches of the figure's words to Homo sapiens gene names (unchecked): SMAD1, SMAD5, CDK1, CCNB1, RUNX2

Caption: Schematic representation of the signaling pathways regulating cell cycle and differentiation in tumor cells in response to shear stress. ↑, up-regulation by shear; ↓, down-regulation by shear; dotted double-arrow line represents the interaction pathway that has not been defined.
